MNXR160457: Omega-3 desaturase (18:1(9Z)/18:3(9Z,12Z,15Z))(PC sn-2)

Reaction: Phosphatidylcholine(18:1(9Z)/18:2(9Z,12Z)) (MNXM1093766) + 2 NADH (MNXM10) + 2 Ferricytochrome b5 (MNXM726596) + O2 (MNXM735438) = Phosphatidylcholine(18:1(9Z)/18:3(9Z,12Z,15Z)) (MNXM1093767) + 2 Ferrocytochrome b5 (MNXM726614) + 2 NAD(+) (MNXM8) + 2 H2O (WATER)
Not balanced or not checked.
Compounds:
- Phosphatidylcholine(18:1(9Z)/18:2(9Z,12Z)) (MNXM1093766; biggM:pc1819Z182n6)
- NADH (MNXM10; chebi:57945), C21H27N7O14P2, charge -2, SMILES NC(=O)C1=CN([C@@H]2O[C@H](COP(=O)([O-])OP(=O)([O-])OC[C@H]3O[C@@H](N4C=NC5=C4N=CN=C5N)[C@H](O)[C@@H]3O)[C@@H](O)[C@H]2O)C=CC1
- Ferricytochrome b5 (MNXM726596; biggM:ficytb5)
- O2 (MNXM735438; chebi:15379), O2, charge 0, SMILES O=O
- Phosphatidylcholine(18:1(9Z)/18:3(9Z,12Z,15Z)) (MNXM1093767; biggM:pc1819Z183n3)
- Ferrocytochrome b5 (MNXM726614; biggM:focytb5)
- NAD(+) (MNXM8; chebi:57540), C21H26N7O14P2, charge -1, SMILES NC(=O)C1=CC=C[N+]([C@@H]2O[C@H](COP(=O)([O-])OP(=O)([O-])OC[C@H]3O[C@@H](N4C=NC5=C4N=CN=C5N)[C@H](O)[C@@H]3O)[C@@H](O)[C@H]2O)=C1
- H2O (WATER; mnx:WATER), H2O, charge 0, SMILES [H]O[H]

The same reaction in each source database:
- BiGG PCW3DS_OLE_ALNA_sn2_c (Omega-3 desaturase (18:1(9Z)/18:3(9Z,12Z,15Z))(PC sn-2)): 2 H2O H2O + 2 Nicotinamide adenine dinucleotide + 2 Ferrocytochrome b5 + Phosphatidylcholine(18:1(9Z)/18:3(9Z,12Z,15Z)) = 2 Nicotinamide adenine dinucleotide - reduced + O2 O2 + 2 Ferricytochrome b5 + Phosphatidylcholine(18:1(9Z)/18:2(9Z,12Z))
